gamma-butyrobetaine
Homo sapiens, Comparative Toxicogenomics Database, MeSH C002889

Interactions in context:
- [BBOX1 protein co-treated with Ketoglutaric Acids] results in increased metabolism of gamma-butyrobetaine (PMID 21439360)

Effects on cell and tissue processes:
- [Ribavirin affects amine metabolic process] which results in increased abundance of gamma-butyrobetaine, in Lung, Cell Line, Tumor (PMID 36529159)
- [[Polystyrenes results in increased abundance of Microplastics] which affects metabolic process] which results in decreased abundance of gamma-butyrobetaine, in Liver, Epithelial Cells, Cell Line, Transformed (PMID 38065500)
